A drug group

Class
Antiviral

Name of this drug group: Anti-SARS-CoV-2 agent
KEGG drug group DG03174

Members
COVID 3CL protease inhibitor
DG03269  Ensitrelvir
D12619  Ensitrelvir (USAN/INN)
D12353  Ensitrelvir fumarate (USAN); Ensitrelvir fumaric acid (JAN)  <JP>
D12269  Nirmatrelvir and ritonavir  <JP/US>
DG03293  Olgotrelvir
D12777  Olgotrelvir (USAN)
D12778  Olgotrelvir sodium (USAN)
D12172  Lufotrelvir (USAN)
D12244  Nirmatrelvir (JAN/USAN)
D12522  Pomotrelvir (USAN/INN)
D12726  Ibuzatrelvir (USAN)
D13030  Zevotrelvir (USAN/INN)
D11472  Remdesivir (JAN/USAN)  <JP/US>
D11943  Molnupiravir (JAN/USAN)  <JP/US>
D12262  Tixagevimab and cilgavimab
D12014  Sotrovimab (USAN/INN); Sotrovimab (genetical recombination) (JAN)  <JP>
D12241  Regdanvimab (INN)
D12142  Casirivimab and imdevimab  <JP>
D12974  Sipavibart (INN); Sipavibart (genetical recombination) (JAN)  <JP>
D11936  Bamlanivimab (USAN)
D11944  Etesevimab (USAN)
D12174  Bebtelovimab (USAN)
Bemnifosbuvir
D12255  Bemnifosbuvir (USAN)
D12260  Bemnifosbuvir sulfate (USAN)
D11938  Casirivimab (USAN); Casirivimab (genetical recombination) (JAN)
D11939  Imdevimab (USAN); Imdevimab (genetical recombination) (JAN)
D11993  Tixagevimab (USAN); Tixagevimab (genetical recombination) (JAN)
D11994  Cilgavimab (USAN); Cilgavimab (genetical recombination) (JAN)
D12199  Plutavimab (USAN)
D12254  Amubarvimab (USAN)
D12267  Romlusevimab (USAN)
D12302  Beludavimab (USAN)
D12322  Crexavibart (USAN/INN)
D12325  Ogalvibart (USAN/INN)
D12389  Adintrevimab (USAN/INN)
D12406  Ensovibep (INN); Ensovibep (genetical recombination) (JAN)
D12470  Gorivitug (USAN/INN)
D12776  Obeldesivir (JAN/USAN/INN)
D12876  Pemivibart (USAN/INN)  <US>
